Possible Homo sapiens genes, matched automatically to the figure's text: ATR, MSH2, RAD9A, CHEK2, MSH3

Caption: Working model for OmFCR. The genotoxic stress caused by cadmium might recruit the MMR system, which, in its turn, might promote the firing of OmFCR through protein–protein interactions with Mlh3p. The signaling pathway promoted by OmFCR appears to merge with the final part of the Mec1p-dependent phosphorylation cascade, at the Rad53p/Dun1p level. In pFL61-transformed cells (left) Dun1p is likely to recruit effector proteins that cause cell cycle arrest, while the presence of OmFCR (right) might enlist alternative effector proteins that ultimately allow the progression of cell division.
Paper: A PLAC8-containing protein from an endomycorrhizal fungus confers cadmium resistance to yeast cells by interacting with Mlh3p. S. Abbà, et al. Nucleic Acids Res. 2011 Sep;39(17):7548-7563. PMC3177179, Figure 5
Pathway figure: Working model for OmFCR
